Organism: Escherichia coli K-12

Function:
Involved in drug transmembrane transporter activity. Specific function unknown.

Transport:
FAD: Cytosol => Periplasmic Space; transporter in Inner Membrane

Enzyme or complex: FMN / FAD exporter (Uncharacterized transporter yeeO, yeeO, UniProt P76352)